Text mining of the figure suggests these Homo sapiens genes: STIM2, UBE2I, TOP1, SMAD6, BRF1, CDH1, CDH10, CSNK2A1, CHUK, STK3, RAF1, GAB1, RAC1, CYBA, FLT4, ZAP70, STAT3, RBPMS, TEAD1, ZNF148, YAP1, TEAD3, WDR37, DUSP11, BCAP31, AP3S2, MT2A, CITED2, GSC, TNPO2, ADAMTS4, ELAVL1, TCOF1, TFAP2A, FOXA2, ZEB1, PPP2R1A, CISH, TRIM62, HIPK3, MARK3, SMAD2, NUAK1, HSPA1A, SMURF2, SKIL, NUAK2, UBA52, MYO3A, RIPK2, PRPF40A, TBK1, RGPD5, NOX1, BCAT1, SMURF1, ZNF467, DNAJB1, BCKDHA, USP11, KCNK3, MAP3K14, TRRAP, YEATS4, NCOA6, COPB1, TBL3, MLXIPL, HSF1

Caption: Common features of host-Flaviviridae interactions. (A) Common network modules for HCV-dependency factors identified in siRNA screens for Flaviviridae. The network was generated using first-order (direct) interactions between siRNA hits from HCV, WNV, and dengue virus screens to identify common functional modules potentially used by Flaviviridae. Network clusters obtained were examined for enrichment (P < 0.05) in KEGG signaling pathways. (B and C) Common network modules for HCV host factors identified in the HCVcc and HCV replicon siRNA screens. (B) Network cluster generated using second order interactions for overlapping siRNA hits reveals a significant enrichment for the TGF-β-signaling pathway (P = 5 × 10−10). (C) First order interactions identify connections between HCV replicon screen hits and a number of TGF-β- and VEGF pathway-associated siRNA hits from the HCVcc screen. Other binary or triple-member connections include subunits (BCKDHA and BCKDHB) of the branched chain keto acid dehydrogenase E1 enzyme complex, and components (TRRAP and YEATS4) of the NuA4 histone acetyltransferase complex.
Paper: A genome-wide genetic screen for host factors required for hepatitis C virus propagation. Qisheng Li, et al. Proc Natl Acad Sci U S A. 2009 Sep 22;106(38):16410-16415. PMC2752535, Fig. 4
Pathway figure: Common features of host-Flaviviridae interactions
